MCM8 (minichromosome maintenance complex component 8)
Signalling relations curated in SPIKE. Organism: Homo sapiens.

- Member of: MCM8 [nucleoplasm] (family)
- Upstream: MYCN activates (+) MCM8 by mrna stability [Koppen 2007, PMID 17826980]